Dpysl2: innate immunity interactions
Curated in InnateDB. Organism: Mus musculus.

Stat4 interacts with Dpysl2 (transcriptional regulation; Dpysl2 dna). chromatin immunoprecipitation array, CD4-positive helper T cell, PMID 19710469